Automatic matches of the figure's words to Homo sapiens gene names (unchecked): TLR2, TLR4, TLR7, TLR8, TLR9, ATG5, BED

Caption: Non‐canonical functions of TLRs. TLRs play an important role in wound healing and tissue repair. TLR4 signalling inhibits migration of keratinocytes and its expression on epithelial cells results in an increased survival. Stimulation of TLR7, TLR8 and TLR9 have also anti‐apoptotic effects on fibroblasts through induction of type I interferons. In addition, TLRs can regulate wound healing response by attenuating fibroblast migration and increasing MMPs. Control and regulation of autophagy are another physiological function of TLRs. TLR4 signalling leads to LC3 aggregation via the TRIF signalling pathway which engages VPS34. Autophagic elimination of BCG can be triggered by TLR7 which uses the MyD88 signalling pathway to recruit Beclin‐1 and ATG5. TLR2 activation cascade also results in ERK phosphorylation, which in turn leads to the formation of the LC3 complex that is needed for listeria monocytogenes autophagic elimination
Paper: Toll‐like receptors (TLRs): An old family of immune receptors with a new face in cancer pathogenesis. Yazdan Mokhtari, et al. J Cell Mol Med. 2021 Jan;25(2):639-651. PMC7812258, F1
Pathway figure: Non‐canonical functions of TLRs
